ITGB3BP: innate immunity interactions
Curated in InnateDB. Organism: Homo sapiens.

APP physically associates with ITGB3BP (physical association). protein array, PMID 21832049